Riboflavin biosynthesis in Bacillus anthracis

Class: Cofactor biosynthesis

Sub-pathway: 2-hydroxy-3-oxobutyl phosphate from D-ribulose 5-phosphate
Step 1 of 1: Riboflavin biosynthesis protein RibBA, gene ribBA (BA_4333), UniProt Q81MB6, EC 4.1.99.12, 3.5.4.25
  D-ribulose 5-phosphate = (2S)-2-hydroxy-3-oxobutyl phosphate + formate + H(+) [RHEA:18457]
  GTP + 4 H2O = 2,5-diamino-6-hydroxy-4-(5-phosphoribosylamino)-pyrimidine + formate + 2 phosphate + 3 H(+) [RHEA:23704]
  Cofactors: Mg(2+), Mn(2+), Zn(2+)
  Function: Catalyzes the conversion of D-ribulose 5-phosphate to formate and 3,4-dihydroxy-2-butanone 4-phosphate.
  Function: Catalyzes the conversion of GTP to 2,5-diamino-6-ribosylamino-4(3H)-pyrimidinone 5'-phosphate (DARP), formate and pyrophosphate.
  Evidence for the pathway: by sequence model

Sub-pathway: 5-amino-6-(D-ribitylamino)uracil from GTP
Step 1 of 4: Riboflavin biosynthesis protein RibBA, gene ribBA (BA_4333), UniProt Q81MB6, EC 4.1.99.12, 3.5.4.25
  D-ribulose 5-phosphate = (2S)-2-hydroxy-3-oxobutyl phosphate + formate + H(+) [RHEA:18457]
  GTP + 4 H2O = 2,5-diamino-6-hydroxy-4-(5-phosphoribosylamino)-pyrimidine + formate + 2 phosphate + 3 H(+) [RHEA:23704]
  Cofactors: Mg(2+), Mn(2+), Zn(2+)
  Evidence for the pathway: by sequence model

Sub-pathway: riboflavin from 2-hydroxy-3-oxobutyl phosphate and 5-amino-6-(D-ribitylamino)uracil
Step 1 of 2: 6,7-dimethyl-8-ribityllumazine synthase, gene ribH (BA_4334), UniProt Q81MB5, EC 2.5.1.78
  (2S)-2-hydroxy-3-oxobutyl phosphate + 5-amino-6-(D-ribitylamino)uracil = 6,7-dimethyl-8-(1-D-ribityl)lumazine + phosphate + 2 H2O + H(+) [RHEA:26152] PMID:20823551
  Regulation: Activity is competitively inhibited by the bisubstrate-type compounds TS23, JC33 and JC72, with Ki values in the low nanomolar range.
  Evidence for the pathway: by sequence model
